# FvbA (fvbA, PA4156)

Organism: Pseudomonas aeruginosa PAO1
Location: Outer Membrane
General function: transport, siderophore transport
Specific function: receptor activity, transporter activity, siderophore uptake transmembrane transporter activity